Reaction: 2 H2O + 2 O2 + 1-Methylnicotinamide <-> 2 H2O2 + N1-Methyl-2-pyridone-5-carboxamide + N1-Methyl-4-pyridone-5-carboxamide (SABIO-RK)
MetaNetX Reaction: MNXR132712

Homo sapiens: xanthine oxidase (EC 1.17.3.2), XDH (P47989). Source: Xanthine oxidase from human liver: purification and characterization (PMID 3010873).
  - H2O + O2 + 1-Methylnicotinamide => N1-Methyl-4-pyridone-5-carboxamide + H2O2 + N1-Methyl-2-pyridone-5-carboxamide; tissue liver; rate law Michaelis-Menten; pH 6.8, 37 °C; Km(1-Methylnicotinamide) 0.048 ± 0.00624 M, Vmax 1.45e-06 ± 6.667e-08 mol s^-1 g^-1